Assembly of collagen fibrils and other multimeric structures (part 1 of 2)

Organism: Homo sapiens
Source: Reactome R-HSA-2022090

Part of: Collagen formation
Child pathways:
- Crosslinking of collagen fibrils
- Anchoring fibril formation

Collagen trimers in triple-helical form, referred to as procollagen or collagen molecules, are exported from the ER and trafficked through the Golgi network before secretion into the extracellular space. For fibrillar collagens namely types I, II, III, V, XI, XXIV and XXVII (Gordon & Hahn 2010, Ricard-Blum 2011) secretion is concomitant with processing of the N and C terminal collagen propeptides. These processed molecules are known as tropocollagens, considered to be the units of higher order collagen structures. They form within the extracellular space via a process that can proceed spontaneously, but in the cellular environment is regulated by many collagen binding proteins such as the FACIT (Fibril Associated Collagens with Interrupted Triple helices) family collagens and Small Leucine-Rich Proteoglycans (SLRPs). The architecture formed ultimately depends on the collagen subtype and the cellular conditions. Structures include the well-known fibrils and fibres formed by the major structural collagens type I and II plus several different types of supramolecular assembly (Bruckner 2010). The mechanical and physical properties of tissues depend on the spatial arrangement and composition of these collagen-containing structures (Kadler et al. 1996, Shoulders & Raines 2009, Birk & Bruckner 2011).
Fibrillar collagen structures are frequently heterotypic, composed of a major collagen type in association with smaller amounts of other types, e.g. type I collagen fibrils are associated with types III and V, while type II fibrils frequently contain types IX and XI (Wess 2005). Fibres composed exclusively of a single collagen type probably do not exist, as type I and II fibrils require collagens V and XI respectively as nucleators (Kadler et al. 2008, Wenstrup et al. 2011). Much of the structural understanding of collagen fibrils has been obtained with fibril-forming collagens, particularly type I, but some central features are believed to apply to at least the other fibrillar collagen subtypes (Wess 2005). Fibril diameter and length varies considerably, depending on the tissue and collagen types (Fang et al. 2012). The reasons for this are poorly understood (Wess 2005).
Some tissues such as skin have fibres that are approximately the same diameter while others such as tendon or cartilage have a bimodal distribution of thick and thin fibrils. Mature type I collagen fibrils in tendon are up to 1 cm in length, with a diameter of approx. 500 nm. An individual fibrillar collagen triple helix is less than 1.5 nm in diameter and around 300 nm long; collagen molecules must assemble to give rise to the higher-order fibril structure, a process known as fibrillogenesis, prevented by the presence of C-terminal propeptides (Kadler et al. 1987). In electron micrographs, fibrils have a banded appearance, due to regular gaps where fewer collagen molecules overlap, which occur because the fibrils are aligned in a quarter-stagger arrangement (Hodge & Petruska 1963). Collagen microfibrils are believed to have a quasi-hexagonal unit cell, with tropocollagen arranged to form supertwisted, right-handed microfibrils that interdigitate with neighbouring microfibrils, leading to a spiral-like structure for the mature collagen fibril (Orgel et al. 2006, Holmes & Kadler 2006).
Neighbouring tropocollagen monomers interact with each other and are cross-linked covalently by lysyl oxidase (Orgel et al. 2000, Maki 2006). Mature collagen fibrils are stabilized by lysyl oxidase-mediated cross-links. Hydroxylysyl pyridinoline and lysyl pyridinoline cross-links form between (hydroxy) lysine and hydroxylysine residues in bone and cartilage (Eyre et al. 1984). Arginoline cross-links can form in cartilage (Eyre et al. 2010); mature bovine articular cartilage contains roughly equimolar amounts of arginoline and hydroxylysyl pyridinoline based on peptide yields. Mature collagen fibrils in skin are stabilized by the lysyl oxidase-mediated cross-link histidinohydroxylysinonorleucine (Yamauch et al. 1987). Due to the quarter-staggered arrangement of collagen molecules in a fibril, telopeptides most often interact with the triple helix of a neighbouring collagen molecule in the fibril, except for collagen molecules in register staggered by 4D from another collagen molecule. Fibril aggregation in vitro can be unipolar or bipolar, influenced by temperature and levels of C-proteinase, suggesting a role for the N- and C- propeptides in regulation of the aggregation process (Kadler et al. 1996). In vivo, collagen molecules at the fibril surface may retain their N-propeptides, suggesting that this may limit further accretion, or alternatively represents a transient stage in a model whereby fibrils grow in diameter through a cycle of deposition, cleavage and further deposition (Chapman 1989).
In vivo, fibrils are often composed from more than one type of collagen. Type III collagen is found associated with type I collagen in dermal fibrils, with the collagen III on the periphery, suggesting a regulatory role (Fleischmajer et al. 1990). Type V collagen associates with type I collagen fibrils, where it may limit fibril diameter (Birk et al. 1990, White et al. 1997). Type IX associates with the surface of narrow diameter collagen II fibrils in cartilage and the cornea (Wu et al. 1992, Eyre et al. 2004). Highly specific patterns of crosslinking sites suggest that collagen IX functions in interfibrillar networking (Wess 2005). Type XII and XIV collagens are localized near the surface of banded collagen I fibrils (Nishiyama et al. 1994). Certain fibril-associated collagens with interrupted triple helices (FACITs) associate with the surface of collagen fibrils, where they may serve to limit fibril fusion and thereby regulate fibril diameter (Gordon & Hahn 2010). Collagen XV, a member of the multiplexin family, is almost exclusively associated with the fibrillar collagen network, in very close proximity to the basement membrane. In human tissues collagen XV is seen linking banded collagen fibers subjacent to the basement membrane (Amenta et al. 2005). Type XIV collagen, SLRPs and discoidin domain receptors also regulate fibrillogenesis (Ansorge et al. 2009, Kalamajski et al. 2010, Flynn et al. 2010).
Collagen IX is cross-linked to the surface of collagen type II fibrils (Eyre et al. 1987). Type XII and XIV collagens are found in association with type I (Walchli et al. 1994) and type II (Watt et al. 1992, Eyre 2002) fibrils in cartilage. They are thought to associate non-covalently via their COL1/NC1 domains (Watt et al. 1992, Eyre 2002).
Some non-fibrillar collagens form supramolecular assemblies that are distinct from typical fibrils. Collagen VII forms anchoring fibrils, composed of antiparallel dimers that connect the dermis to the epidermis (Bruckner-Tuderman 2009). During fibrillogenesis, the nascent type VII procollagen molecules dimerize in an antiparallel manner. The C-propeptides are then removed by Bone morphogenetic protein 1 (Rattenholl et al. 2002) and the processed antiparallel dimers aggregate laterally. Collagens VIII and X form hexagonal networks and collagen VI forms beaded filament (Gordon & Hahn 2010, Ricard-Blum et al. 2011).
PMID: 18640274, 2752095, 14578398, 8645190, 21182410, 2384532, 11986329, 2100147, 15561712, 6307276, 19136672, 1860888, 2844531, 6148038, 1400327, 19693541, 3117548, 9438378, 19344236, 21467034, 19900459, 19283672, 20080181, 3316206, 8207089, 19756756, 3624221, 14990571, 19116634, 15837520, 9512886, 12354766, 7961756, 20363745, 16751282, 2307289, 10673433, 15684329, 14602708, 1323568, 21421911, 17088555, 3609327, 6722126, 6274634, 23083115, 11879535, 1429648, 3693393

Steps, following the curated links (steps without a link are placed after those that make their inputs), 9 in all:

(1) Formation of collagen fibrils
Collagen fibrils are the principal tensile element of the extracellular matrix in a wide range of animal connective tissues. They have a 67 nm axial periodicity in most tissues, 65 nm in vertebrate skin, and are near-circular in transverse section. Fibril diameter depends both on tissue type and stage of development, covering a range of 20-500 nm in vertebrates. Fibril length is less well characterised but fibrils with lengths in the range 1-100 micrometres have been isolated.
Fibril formation is spontaneous (Fallas et al. 2010, Birk & Brückner 2011), but influenced by developmental state and the cellular environment. Several models have been proposed including the simple surface nucleation and propagation (SNAP) model (Trotter et al. 2000) but the mechanism of fibril assembly and regulation of fibril diameter and length are not completely understood (Holmes et al. 2001, Banos et al. 2008). Fibrils frequently contain more than one type of collagen, and the outer surface of fibrils frequently interacts with proteoglycans, fine-tuning its structural and signaling properties (Wess 2005, Kalamajski & Oldberg 2010, Ricard-Blum et al. 2011).
Individual fibril-forming collagen molecules are around 300nm in length. Complete fibrils exhibit a 67 nm periodicity, seen with many different imaging methods. This is due to a staggered overlap of molecules which leads to regions where fewer molecules overlap with a periodicity of 67 nm (Hodge & Petruska 1963, Wess 2005). Laterally, molecules are believed to be packed into a quasi-hexagonal structure (Trus & Piez 1980) resulting in locally ordered crystalline regions interspersed with disordered regions across the lateral plane of the fibril (Hulmes 2002). Interactions between molecules stabilize the fibril, including the formation of divalent and subsequently trivalent crosslinks, unique to collagen, that involve lysine or hydroxylysine residues.
Equation: Tropocollagens -> Collagen fibrils
Takes place in: extracellular region
Where:
  Tropocollagens = any of Tropocollagen type I, Tropocollagen type II, Tropocollagen type III, Tropocollagen type V, Tropocollagen type XI, Tropocollagen type XXIV, Tropocollagen type XXVII
  Tropocollagen type I = complex of 2 Collagen alpha-1(I) chains, Collagen alpha-2(I) chains
  Collagen alpha-1(I) chains = any of 3x4Hyp-3Hyp-GalHyl-COL1A1, 3x4Hyp-3Hyp-5Hyl-COL1A1, 3x4Hyp-3Hyp-GlcGalHyl-COL1A1, 3x4Hyp-3Hyp-COL1A1, 3x4Hyp-GalHyl-COL1A1, 3x4Hyp-5Hyl-COL1A1, 3x4Hyp-GlcGalHyl-COL1A1, 3x4Hyp-COL1A1, GalHyl-COL1A1, 5Hyl-COL1A1, COL1A1, GlcGalHyl-COL1A1
  3x4Hyp-3Hyp-GalHyl-COL1A1: with 3 x (2S,4R)-4-hydroxyproline, (2S,3S)-3-hydroxyproline, O5-galactosyl-L-hydroxylysine
  3x4Hyp-3Hyp-5Hyl-COL1A1: with 3 x (2S,4R)-4-hydroxyproline, (2S,3S)-3-hydroxyproline, (2S,5R)-5-hydroxylysine
  3x4Hyp-3Hyp-GlcGalHyl-COL1A1: with 3 x (2S,4R)-4-hydroxyproline, (2S,3S)-3-hydroxyproline, O5-glucosylgalactosyl-L-hydroxylysine
  3x4Hyp-3Hyp-COL1A1: with 3 x (2S,4R)-4-hydroxyproline, (2S,3S)-3-hydroxyproline
  3x4Hyp-GalHyl-COL1A1: with 3 x (2S,4R)-4-hydroxyproline, O5-galactosyl-L-hydroxylysine
  3x4Hyp-5Hyl-COL1A1: with 3 x (2S,4R)-4-hydroxyproline, (2S,5R)-5-hydroxylysine
  3x4Hyp-GlcGalHyl-COL1A1: with 3 x (2S,4R)-4-hydroxyproline, O5-glucosylgalactosyl-L-hydroxylysine
  3x4Hyp-COL1A1: with 3 x (2S,4R)-4-hydroxyproline
  GalHyl-COL1A1: with O5-galactosyl-L-hydroxylysine
  5Hyl-COL1A1: with (2S,5R)-5-hydroxylysine
  GlcGalHyl-COL1A1: with O5-glucosylgalactosyl-L-hydroxylysine
  Collagen alpha-2(I) chains = any of 3x4Hyp-3Hyp-GalHyl-COL1A2, 3x4Hyp-3Hyp-5Hyl-COL1A2, 3x4Hyp-3Hyp-GlcGalHyl-COL1A2, 3x4Hyp-3Hyp-COL1A2, 3x4Hyp-GalHyl-COL1A2, 3x4Hyp-5Hyl-COL1A2, 3x4Hyp-GlcGalHyl-COL1A2, 3x4Hyp-COL1A2, GalHyl-COL1A2, 5Hyl-COL1A2, COL1A2, GlcGalHyl-COL1A2
  3x4Hyp-3Hyp-GalHyl-COL1A2: with 3 x (2S,4R)-4-hydroxyproline, (2S,3S)-3-hydroxyproline, O5-galactosyl-L-hydroxylysine
  3x4Hyp-3Hyp-5Hyl-COL1A2: with 3 x (2S,4R)-4-hydroxyproline, (2S,3S)-3-hydroxyproline, (2S,5R)-5-hydroxylysine
  3x4Hyp-3Hyp-GlcGalHyl-COL1A2: with 3 x (2S,4R)-4-hydroxyproline, (2S,3S)-3-hydroxyproline, O5-glucosylgalactosyl-L-hydroxylysine
  3x4Hyp-3Hyp-COL1A2: with 3 x (2S,4R)-4-hydroxyproline, (2S,3S)-3-hydroxyproline
  3x4Hyp-GalHyl-COL1A2: with 3 x (2S,4R)-4-hydroxyproline, O5-galactosyl-L-hydroxylysine
  3x4Hyp-5Hyl-COL1A2: with 3 x (2S,4R)-4-hydroxyproline, (2S,5R)-5-hydroxylysine
  3x4Hyp-GlcGalHyl-COL1A2: with 3 x (2S,4R)-4-hydroxyproline, O5-glucosylgalactosyl-L-hydroxylysine
  3x4Hyp-COL1A2: with 3 x (2S,4R)-4-hydroxyproline
  GalHyl-COL1A2: with O5-galactosyl-L-hydroxylysine
  5Hyl-COL1A2: with (2S,5R)-5-hydroxylysine
  GlcGalHyl-COL1A2: with O5-glucosylgalactosyl-L-hydroxylysine
  Tropocollagen type II = complex of 3 Collagen alpha-1(II) chains
  Collagen alpha-1(II) chains = any of 3x4Hyp-3Hyp-GalHyl-COL2A1, 3x4Hyp-3Hyp-5Hyl-COL2A1, 3x4Hyp-3Hyp-GlcGalHyl-COL2A1, 3x4Hyp-3Hyp-COL2A1, 3x4Hyp-GalHyl-COL2A1, 3x4Hyp-5Hyl-COL2A1, 3x4Hyp-GlcGalHyl-COL2A1, 3x4Hyp-COL2A1, GalHyl-COL2A1, 5Hyl-COL2A1, COL2A1(182-1241), GlcGalHyl-COL2A1
  3x4Hyp-3Hyp-GalHyl-COL2A1: with 3 x (2S,4R)-4-hydroxyproline, (2S,3S)-3-hydroxyproline, O5-galactosyl-L-hydroxylysine
  3x4Hyp-3Hyp-5Hyl-COL2A1: with 3 x (2S,4R)-4-hydroxyproline, (2S,3S)-3-hydroxyproline, (2S,5R)-5-hydroxylysine
  3x4Hyp-3Hyp-GlcGalHyl-COL2A1: with 3 x (2S,4R)-4-hydroxyproline, (2S,3S)-3-hydroxyproline, O5-glucosylgalactosyl-L-hydroxylysine
  3x4Hyp-3Hyp-COL2A1: with 3 x (2S,4R)-4-hydroxyproline, (2S,3S)-3-hydroxyproline
  3x4Hyp-GalHyl-COL2A1: with 3 x (2S,4R)-4-hydroxyproline, O5-galactosyl-L-hydroxylysine
  3x4Hyp-5Hyl-COL2A1: with 3 x (2S,4R)-4-hydroxyproline, (2S,5R)-5-hydroxylysine
  3x4Hyp-GlcGalHyl-COL2A1: with 3 x (2S,4R)-4-hydroxyproline, O5-glucosylgalactosyl-L-hydroxylysine
  3x4Hyp-COL2A1: with 3 x (2S,4R)-4-hydroxyproline
  GalHyl-COL2A1: with O5-galactosyl-L-hydroxylysine
  5Hyl-COL2A1: with (2S,5R)-5-hydroxylysine
  GlcGalHyl-COL2A1: with O5-glucosylgalactosyl-L-hydroxylysine
  Tropocollagen type III = complex of 3 Collagen alpha-1(III) chains
  Collagen alpha-1(III) chains = any of 3x4Hyp-3Hyp-GalHyl-COL3A1, 3x4Hyp-3Hyp-5Hyl-COL3A1, 3x4Hyp-3Hyp-GlcGalHyl-COL3A1, 3x4Hyp-3Hyp-COL3A1, 3x4Hyp-GalHyl-COL3A1, 3x4Hyp-5Hyl-COL3A1, 3x4Hyp-GlcGalHyl-COL3A1, 3x4Hyp-COL3A1, GalHyl-COL3A1, 5Hyl-COL3A1, GlcGalHyl-COL3A1(154-1241), COL3A1
  3x4Hyp-3Hyp-GalHyl-COL3A1: with 3 x (2S,4R)-4-hydroxyproline, (2S,3S)-3-hydroxyproline, O5-galactosyl-L-hydroxylysine
  3x4Hyp-3Hyp-5Hyl-COL3A1: with 3 x (2S,4R)-4-hydroxyproline, (2S,3S)-3-hydroxyproline, (2S,5R)-5-hydroxylysine
  3x4Hyp-3Hyp-GlcGalHyl-COL3A1: with 3 x (2S,4R)-4-hydroxyproline, (2S,3S)-3-hydroxyproline, O5-glucosylgalactosyl-L-hydroxylysine
  3x4Hyp-3Hyp-COL3A1: with 3 x (2S,4R)-4-hydroxyproline, (2S,3S)-3-hydroxyproline
  3x4Hyp-GalHyl-COL3A1: with 3 x (2S,4R)-4-hydroxyproline, O5-galactosyl-L-hydroxylysine
  3x4Hyp-5Hyl-COL3A1: with 3 x (2S,4R)-4-hydroxyproline, (2S,5R)-5-hydroxylysine
  3x4Hyp-GlcGalHyl-COL3A1: with 3 x (2S,4R)-4-hydroxyproline, O5-glucosylgalactosyl-L-hydroxylysine
  3x4Hyp-COL3A1: with 3 x (2S,4R)-4-hydroxyproline
  GalHyl-COL3A1: with O5-galactosyl-L-hydroxylysine
  5Hyl-COL3A1: with (2S,5R)-5-hydroxylysine
  GlcGalHyl-COL3A1(154-1241): with O5-glucosylgalactosyl-L-hydroxylysine
  Tropocollagen type V = any of Tropocollagen alpha-1(V)X2 alpha-2(V), Tropocollagen alpha-1-3(V), Tropocollagen alpha-3(V)
  Tropocollagen alpha-1(V)X2 alpha-2(V) = complex of 2 Collagen alpha-1(V) chains, Collagen alpha-2(V) chains
  Collagen alpha-1(V) chains = any of 3,4-Hyp 5-Gal-Hyl collagen alpha-1(V) chain (COL5A1), 3,4-Hyp 5-Hyl collagen alpha-1(V) chain (COL5A1), 3,4-Hyp Glu-Gal-Hyl collagen alpha-1(V) chain (COL5A1), 3,4-hydroxyprolyl collagen alpha-1(V) chain (COL5A1), 4-Hyp 5-Gal-Hyl collagen alpha-1(V) chain (COL5A1), 4-Hyp 5-Hyl collagen alpha-1(V) chain (COL5A1), 4-Hyp Glu-Gal-Hyl collagen alpha-1(V) chain (COL5A1), 4-hydroxyprolyl collagen alpha-1(V) chain (COL5A1), 5-Gal-Hyl collagen alpha-1(V) chain (COL5A1), 5-hydroxylysyl collagen alpha-1(V) chain (COL5A1), Glu-Gal-Hyl collagen alpha-1(V) chain (COL5A1), COL5A1
  3,4-Hyp 5-Gal-Hyl collagen alpha-1(V) chain (COL5A1): with 3 x (2S,4R)-4-hydroxyproline, (2S,3S)-3-hydroxyproline, O5-galactosyl-L-hydroxylysine
  3,4-Hyp 5-Hyl collagen alpha-1(V) chain (COL5A1): with 3 x (2S,4R)-4-hydroxyproline, (2S,3S)-3-hydroxyproline, (2S,5R)-5-hydroxylysine
  3,4-Hyp Glu-Gal-Hyl collagen alpha-1(V) chain (COL5A1): with 3 x (2S,4R)-4-hydroxyproline, (2S,3S)-3-hydroxyproline, O5-glucosylgalactosyl-L-hydroxylysine
  3,4-hydroxyprolyl collagen alpha-1(V) chain (COL5A1): with 3 x (2S,4R)-4-hydroxyproline, (2S,3S)-3-hydroxyproline
  4-Hyp 5-Gal-Hyl collagen alpha-1(V) chain (COL5A1): with 3 x (2S,4R)-4-hydroxyproline, O5-galactosyl-L-hydroxylysine
  4-Hyp 5-Hyl collagen alpha-1(V) chain (COL5A1): with 3 x (2S,4R)-4-hydroxyproline, (2S,5R)-5-hydroxylysine
  4-Hyp Glu-Gal-Hyl collagen alpha-1(V) chain (COL5A1): with 3 x (2S,4R)-4-hydroxyproline, O5-glucosylgalactosyl-L-hydroxylysine
  4-hydroxyprolyl collagen alpha-1(V) chain (COL5A1): with 3 x (2S,4R)-4-hydroxyproline
  5-Gal-Hyl collagen alpha-1(V) chain (COL5A1): with O5-galactosyl-L-hydroxylysine
  5-hydroxylysyl collagen alpha-1(V) chain (COL5A1): with (2S,5R)-5-hydroxylysine
  Glu-Gal-Hyl collagen alpha-1(V) chain (COL5A1): with O5-glucosylgalactosyl-L-hydroxylysine
  Collagen alpha-2(V) chains = any of 3,4-Hyp 5-Gal-Hyl collagen alpha-2(V) chain (COL5A2), 3,4-Hyp 5-Hyl collagen alpha-2(V) chain (COL5A2), 3,4-Hyp Glu-Gal-Hyl collagen alpha-2(V) chain (COL5A2), 3,4-hydroxyprolyl collagen alpha-2(V) chain (COL5A2), 4-Hyp 5-Gal-Hyl collagen alpha-2(V) chain (COL5A2), 3x4Hyp-5Hyl-COL5A2(?-1229), 4-Hyp Glu-Gal-Hyl collagen alpha-2(V) chain (COL5A2), 4-hydroxyprolyl collagen alpha-2(V) chain (COL5A2), 5-Gal-Hyl collagen alpha-2(V) chain (COL5A2), 5-hydroxylysyl collagen alpha-2(V) chain (COL5A2), Glu-Gal-Hyl collagen alpha-2(V) chain (COL5A2), Collagen alpha-2(V) chain C-terminal fragment (COL5A2)
  3,4-Hyp 5-Gal-Hyl collagen alpha-2(V) chain (COL5A2): with 3 x (2S,4R)-4-hydroxyproline, (2S,3S)-3-hydroxyproline, O5-galactosyl-L-hydroxylysine
  3,4-Hyp 5-Hyl collagen alpha-2(V) chain (COL5A2): with 3 x (2S,4R)-4-hydroxyproline, (2S,3S)-3-hydroxyproline, (2S,5R)-5-hydroxylysine
  3,4-Hyp Glu-Gal-Hyl collagen alpha-2(V) chain (COL5A2): with 3 x (2S,4R)-4-hydroxyproline, (2S,3S)-3-hydroxyproline, O5-glucosylgalactosyl-L-hydroxylysine
  3,4-hydroxyprolyl collagen alpha-2(V) chain (COL5A2): with 3 x (2S,4R)-4-hydroxyproline, (2S,3S)-3-hydroxyproline
  4-Hyp 5-Gal-Hyl collagen alpha-2(V) chain (COL5A2): with 3 x (2S,4R)-4-hydroxyproline, O5-galactosyl-L-hydroxylysine
  3x4Hyp-5Hyl-COL5A2(?-1229): with 3 x (2S,4R)-4-hydroxyproline, (2S,5R)-5-hydroxylysine
  4-Hyp Glu-Gal-Hyl collagen alpha-2(V) chain (COL5A2): with 3 x (2S,4R)-4-hydroxyproline, O5-glucosylgalactosyl-L-hydroxylysine
  4-hydroxyprolyl collagen alpha-2(V) chain (COL5A2): with 3 x (2S,4R)-4-hydroxyproline
  5-Gal-Hyl collagen alpha-2(V) chain (COL5A2): with O5-galactosyl-L-hydroxylysine
  5-hydroxylysyl collagen alpha-2(V) chain (COL5A2): with (2S,5R)-5-hydroxylysine
  Glu-Gal-Hyl collagen alpha-2(V) chain (COL5A2): with O5-glucosylgalactosyl-L-hydroxylysine
  Tropocollagen alpha-1-3(V) = complex of Collagen alpha-1(V) chains, Collagen alpha-3(V) chains, Collagen alpha-2(V) chains
  Collagen alpha-3(V) chains = any of 3x4Hyp-3Hyp-GalHyl-COL5A3, 3x4Hyp-3Hyp-5Hyl-COL5A3, 3x4Hyp-3Hyp-GlcGalHyl-COL5A3, 3x4Hyp-3Hyp-COL5A3, 3x4Hyp-GalHyl-COL5A3, 3x4Hyp-5Hyl-COL5A3, 3x4Hyp-GlcGalHyl-COL5A3, 3x4Hyp-COL5A3, GalHyl-COL5A3, 5Hyl-COL5A3, COL5A3, GlcGalHyl-COL5A3
  3x4Hyp-3Hyp-GalHyl-COL5A3: with 3 x (2S,4R)-4-hydroxyproline, (2S,3S)-3-hydroxyproline, O5-galactosyl-L-hydroxylysine
  3x4Hyp-3Hyp-5Hyl-COL5A3: with 3 x (2S,4R)-4-hydroxyproline, (2S,3S)-3-hydroxyproline, (2S,5R)-5-hydroxylysine
  3x4Hyp-3Hyp-GlcGalHyl-COL5A3: with 3 x (2S,4R)-4-hydroxyproline, (2S,3S)-3-hydroxyproline, O5-glucosylgalactosyl-L-hydroxylysine
  3x4Hyp-3Hyp-COL5A3: with 3 x (2S,4R)-4-hydroxyproline, (2S,3S)-3-hydroxyproline
  3x4Hyp-GalHyl-COL5A3: with 3 x (2S,4R)-4-hydroxyproline, O5-galactosyl-L-hydroxylysine
  3x4Hyp-5Hyl-COL5A3: with 3 x (2S,4R)-4-hydroxyproline, (2S,5R)-5-hydroxylysine
  3x4Hyp-GlcGalHyl-COL5A3: with 3 x (2S,4R)-4-hydroxyproline, O5-glucosylgalactosyl-L-hydroxylysine
  3x4Hyp-COL5A3: with 3 x (2S,4R)-4-hydroxyproline
  GalHyl-COL5A3: with O5-galactosyl-L-hydroxylysine
  5Hyl-COL5A3: with (2S,5R)-5-hydroxylysine
  GlcGalHyl-COL5A3: with O5-glucosylgalactosyl-L-hydroxylysine
  Tropocollagen alpha-3(V) = complex of 3 Collagen alpha-3(V) chains
  Tropocollagen type XI = complex of Collagen alpha-2(XI) chains, Collagen alpha-1(XI) chains, Collagen alpha-1(II) chains
  Collagen alpha-2(XI) chains = any of 3,4-Hyp 5-Gal-Hyl-collagen alpha-2(XI) chain (COL11A2), 3,4-Hyp 5-Hyl-collagen alpha-2(XI) chain (COL11A2), 3,4-Hyp Glu-Gal-Hyl-collagen alpha-2(XI) chain (COL11A2), 3,4-hydroxyprolyl collagen alpha-2(XI) chain (COL11A2), 4-Hyp 5-Gal-Hyl collagen alpha-2(XI) chain (COL11A2), 4-Hyp 5-Hyl collagen alpha-2(XI) chain (COL11A2), 4-Hyp Glu-Gal-Hyl collagen alpha-2(XI) chain (COL11A2), 5-Gal-Hyl collagen alpha-2(XI) chain (COL11A2), 5-hydroxylysyl-collagen alpha-2(XI) chain (COL11A2), COL11A2(1-1500), Glu-Gal-Hyl collagen alpha-2(XI) chain (COL11A2), 4-hydroxyprolyl collagen alpha-2(XI) chain (COL11A2)
  3,4-Hyp 5-Gal-Hyl-collagen alpha-2(XI) chain (COL11A2): with 3 x (2S,4R)-4-hydroxyproline, (2S,3S)-3-hydroxyproline, O5-galactosyl-L-hydroxylysine
  3,4-Hyp 5-Hyl-collagen alpha-2(XI) chain (COL11A2): with 3 x (2S,4R)-4-hydroxyproline, (2S,3S)-3-hydroxyproline, (2S,5R)-5-hydroxylysine
  3,4-Hyp Glu-Gal-Hyl-collagen alpha-2(XI) chain (COL11A2): with 3 x (2S,4R)-4-hydroxyproline, (2S,3S)-3-hydroxyproline, O5-glucosylgalactosyl-L-hydroxylysine
  3,4-hydroxyprolyl collagen alpha-2(XI) chain (COL11A2): with 3 x (2S,4R)-4-hydroxyproline, (2S,3S)-3-hydroxyproline
  4-Hyp 5-Gal-Hyl collagen alpha-2(XI) chain (COL11A2): with 3 x (2S,4R)-4-hydroxyproline, O5-galactosyl-L-hydroxylysine
  4-Hyp 5-Hyl collagen alpha-2(XI) chain (COL11A2): with 3 x (2S,4R)-4-hydroxyproline, (2S,5R)-5-hydroxylysine
  4-Hyp Glu-Gal-Hyl collagen alpha-2(XI) chain (COL11A2): with 3 x (2S,4R)-4-hydroxyproline, O5-glucosylgalactosyl-L-hydroxylysine
  5-Gal-Hyl collagen alpha-2(XI) chain (COL11A2): with O5-galactosyl-L-hydroxylysine
  5-hydroxylysyl-collagen alpha-2(XI) chain (COL11A2): with (2S,5R)-5-hydroxylysine
  Glu-Gal-Hyl collagen alpha-2(XI) chain (COL11A2): with O5-glucosylgalactosyl-L-hydroxylysine
  4-hydroxyprolyl collagen alpha-2(XI) chain (COL11A2): with 3 x (2S,4R)-4-hydroxyproline
  Collagen alpha-1(XI) chains = any of 3,4-Hyp 5-Gal-Hyl-collagen alpha-1(XI) chain (COL11A1), 3,4-Hyp 5-Hyl-collagen alpha-1(XI) chain (COL11A1), 3,4-Hyp Glu-Gal-Hyl-collagen alpha-1(XI) chain (COL11A1), 3,4-hydroxyprolyl-collagen alpha-1(XI) chain (COL11A1), 4-Hyp 5-Gal-Hyl-collagen alpha-1(XI) chain (COL11A1), 4-Hyp 5-Hyl-collagen alpha-1(XI) chain (COL11A1), 4-Hyp Glu-Gal-Hyl-collagen alpha-1(XI) chain (COL11A1), 4-hydroxyprolyl collagen alpha-1(XI) chain (COL11A1), 5-Gal-Hyl-collagen alpha-1(XI) chain (COL11A1), 5-hydroxylysyl-collagen alpha-1(XI) chain (COL11A1), COL11A1, Glu-Gal-Hyl-collagen alpha-1(XI) chain (COL11A1)
  3,4-Hyp 5-Gal-Hyl-collagen alpha-1(XI) chain (COL11A1): with 3 x (2S,4R)-4-hydroxyproline, (2S,3S)-3-hydroxyproline, O5-galactosyl-L-hydroxylysine
  3,4-Hyp 5-Hyl-collagen alpha-1(XI) chain (COL11A1): with 3 x (2S,4R)-4-hydroxyproline, (2S,3S)-3-hydroxyproline, (2S,5R)-5-hydroxylysine
  3,4-Hyp Glu-Gal-Hyl-collagen alpha-1(XI) chain (COL11A1): with 3 x (2S,4R)-4-hydroxyproline, (2S,3S)-3-hydroxyproline, O5-glucosylgalactosyl-L-hydroxylysine
  3,4-hydroxyprolyl-collagen alpha-1(XI) chain (COL11A1): with 3 x (2S,4R)-4-hydroxyproline, (2S,3S)-3-hydroxyproline
  4-Hyp 5-Gal-Hyl-collagen alpha-1(XI) chain (COL11A1): with 3 x (2S,4R)-4-hydroxyproline, O5-galactosyl-L-hydroxylysine
  4-Hyp 5-Hyl-collagen alpha-1(XI) chain (COL11A1): with 3 x (2S,4R)-4-hydroxyproline, (2S,5R)-5-hydroxylysine
  4-Hyp Glu-Gal-Hyl-collagen alpha-1(XI) chain (COL11A1): with 3 x (2S,4R)-4-hydroxyproline, O5-glucosylgalactosyl-L-hydroxylysine
  4-hydroxyprolyl collagen alpha-1(XI) chain (COL11A1): with 3 x (2S,4R)-4-hydroxyproline
  5-Gal-Hyl-collagen alpha-1(XI) chain (COL11A1): with O5-galactosyl-L-hydroxylysine
  5-hydroxylysyl-collagen alpha-1(XI) chain (COL11A1): with (2S,5R)-5-hydroxylysine
  Glu-Gal-Hyl-collagen alpha-1(XI) chain (COL11A1): with O5-glucosylgalactosyl-L-hydroxylysine
  Tropocollagen type XXIV = complex of 3 Collagen alpha-1(XXIV) chains
  Collagen alpha-1(XXIV) chains = any of 3x4Hyp-3Hyp-GalHyl-COL24A1(?-?), 3x4Hyp-3Hyp-5Hyl-COL24A1(?-?), 3x4Hyp-3Hyp-GlcGalHyl-COL24A1(?-?), 3x4Hyp-3Hyp-COL24A1(?-?), 3x4Hyp-GalHyl-COL24A1(?-?), 3x4Hyp-5Hyl-COL24A1(?-?), 3x4Hyp-GlcGalHyl-COL24A1(?-?), GalHyl-COL24A1(?-?), 5Hyl-COL24A1(?-?), GlcGalHyl-COL24A1(?-?), 3x4Hyp-COL24A1(?-?), COL24A1(?-?)
  3x4Hyp-3Hyp-GalHyl-COL24A1(?-?): with 3 x (2S,4R)-4-hydroxyproline, (2S,3S)-3-hydroxyproline, O5-galactosyl-L-hydroxylysine
  3x4Hyp-3Hyp-5Hyl-COL24A1(?-?): with 3 x (2S,4R)-4-hydroxyproline, (2S,3S)-3-hydroxyproline, (2S,5R)-5-hydroxylysine
  3x4Hyp-3Hyp-GlcGalHyl-COL24A1(?-?): with 3 x (2S,4R)-4-hydroxyproline, (2S,3S)-3-hydroxyproline, O5-glucosylgalactosyl-L-hydroxylysine
  3x4Hyp-3Hyp-COL24A1(?-?): with 3 x (2S,4R)-4-hydroxyproline, (2S,3S)-3-hydroxyproline
  3x4Hyp-GalHyl-COL24A1(?-?): with 3 x (2S,4R)-4-hydroxyproline, O5-galactosyl-L-hydroxylysine
  3x4Hyp-5Hyl-COL24A1(?-?): with 3 x (2S,4R)-4-hydroxyproline, (2S,5R)-5-hydroxylysine
  3x4Hyp-GlcGalHyl-COL24A1(?-?): with 3 x (2S,4R)-4-hydroxyproline, O5-glucosylgalactosyl-L-hydroxylysine
  GalHyl-COL24A1(?-?): with O5-galactosyl-L-hydroxylysine
  5Hyl-COL24A1(?-?): with (2S,5R)-5-hydroxylysine
  GlcGalHyl-COL24A1(?-?): with O5-glucosylgalactosyl-L-hydroxylysine
  3x4Hyp-COL24A1(?-?): with 3 x (2S,4R)-4-hydroxyproline
  Tropocollagen type XXVII = complex of 3 Collagen alpha-1(XXVII) chains
  Collagen alpha-1(XXVII) chains = any of 3x4Hyp-3Hyp-GalHyl-COL27A1, 3x4Hyp-3Hyp-5Hyl-COL27A1, 3x4Hyp-3Hyp-GlcGalHyl-COL27A1, 3x4Hyp-3Hyp-COL27A1, 3x4Hyp-GalHyl-COL27A1, 3x4Hyp-5Hyl-COL27A1, 3x4Hyp-GlcGalHyl-COL27A1, 3x4Hyp-COL27A1, GalHyl-COL27A1, 5Hyl-COL27A1, COL27A1, GlcGalHyl-COL27A1
  3x4Hyp-3Hyp-GalHyl-COL27A1: with 3 x (2S,4R)-4-hydroxyproline, (2S,3S)-3-hydroxyproline, O5-galactosyl-L-hydroxylysine
  3x4Hyp-3Hyp-5Hyl-COL27A1: with 3 x (2S,4R)-4-hydroxyproline, (2S,3S)-3-hydroxyproline, (2S,5R)-5-hydroxylysine
  3x4Hyp-3Hyp-GlcGalHyl-COL27A1: with 3 x (2S,4R)-4-hydroxyproline, (2S,3S)-3-hydroxyproline, O5-glucosylgalactosyl-L-hydroxylysine
  3x4Hyp-3Hyp-COL27A1: with 3 x (2S,4R)-4-hydroxyproline, (2S,3S)-3-hydroxyproline
  3x4Hyp-GalHyl-COL27A1: with 3 x (2S,4R)-4-hydroxyproline, O5-galactosyl-L-hydroxylysine
  3x4Hyp-5Hyl-COL27A1: with 3 x (2S,4R)-4-hydroxyproline, (2S,5R)-5-hydroxylysine
  3x4Hyp-GlcGalHyl-COL27A1: with 3 x (2S,4R)-4-hydroxyproline, O5-glucosylgalactosyl-L-hydroxylysine
  3x4Hyp-COL27A1: with 3 x (2S,4R)-4-hydroxyproline
  GalHyl-COL27A1: with O5-galactosyl-L-hydroxylysine
  5Hyl-COL27A1: with (2S,5R)-5-hydroxylysine
  GlcGalHyl-COL27A1: with O5-glucosylgalactosyl-L-hydroxylysine
  Collagen fibrils = any of Collagen type I fibril, Collagen type II fibril, Collagen type III fibril, Collagen V, Collagen type XI fibril, Collagen type XXIV fibril, Collagen type XXVII fibril
PMID: 15837520, 10596943, 20080181, 12064927, 10884349, 18773462, 7402317, 20676409, 20385142
Follows, from another pathway: Removal of fibrillar collagen C-propeptides (in Collagen biosynthesis and modifying enzymes)
Leads to: step 2

(2) Formation of collagen fibres
Fibrils are components of larger suprafibrillar structures, fibres. The organisation of fibrils varies between tissues; in the cornea fibrils are arranged in parallel within layers but layers have different orientations. In articular cartilage, fibrils are arranged in mostly parallel layers (Wess 2005). Interactions between fibrils are thought to be largely mediated by surface-associated macromolecules, such as anionic glycosaminoglycans (GAGs) and small leucine-rich proteoglycans such as decorin.
Equation: Collagen fibrils -> Collagen fibres
Takes place in: extracellular region
Where:
  Collagen fibres = any of Collagen type I fibre, Collagen type II fibre, Collagen type III fibre, Collagen type V fibre, Collagen type XI fibre, Collagen type XXIV fibre, Collagen type XXVII fibre
PMID: 15837520

(3) Release of endostatin-like peptides
Collagens XV and XVIII are basement membrane associated collagens that can be cleaved to generate the antiangiogenic peptides restin (endostatin-XV) and endostatin (endostatin-XVIII), respectively (O'Reilly et al. 1997, Ramachandran et al. 1997, Sasaki et al. 2000). Endostatin fragments of differing molecular size (14-30 kDa) have been identified in vivo. Furthermore the C-terminal domains of several other collagens (IV, VIII, XIX) have anti-angiogenic and anti-tumoral activities (Ricard-Blum & Ballut 2011). Several proteases are able to generate endostatin from collagen XVIII including MMP-3, -7, -9, -13 and -20 and cathepsins B, V, S and L (Heljasvaara et al. 2005, Ma et al. 2007, Veillard et al. 2011). Endostatin inhibits proliferation of endothelial cells, angiogenesis and tumor growth in vivo (O'Reilly et al. 1997).
Equation: Collagen type XV + Collagen type XVIII -> 18 COL15A1(?-1212) + 18 COL18A1(?-1571) + 18 COL15A1(1213-1388) + 18 COL18A1(1572-11754)
Takes place in: extracellular region
Enzyme or catalyst: Endostatin releasing proteases, endopeptidase activity
Where:
  Collagen type XV = complex of 3 Collagen alpha-1(XV) chains
  Collagen alpha-1(XV) chains = any of 3x4Hyp-3Hyp-GalHyl-COL15A1, 3x4Hyp-3Hyp-5Hyl-COL15A1, 3x4Hyp-3Hyp-GlcGalHyl-COL15A1, 3x4Hyp-3Hyp-COL15A1, 3x4Hyp-GalHyl-COL15A1, 3x4Hyp-5Hyl-COL15A1, 3x4Hyp-GlcGalHyl-COL15A1, GalHyl-COL15A1, 5Hyl-COL15A1, COL15A1(28-1388), GlcGalHyl-COL15A1, 3x4Hyp-COL15A1
  3x4Hyp-3Hyp-GalHyl-COL15A1: with 3 x (2S,4R)-4-hydroxyproline, (2S,3S)-3-hydroxyproline, O5-galactosyl-L-hydroxylysine
  3x4Hyp-3Hyp-5Hyl-COL15A1: with 3 x (2S,4R)-4-hydroxyproline, (2S,3S)-3-hydroxyproline, (2S,5R)-5-hydroxylysine
  3x4Hyp-3Hyp-GlcGalHyl-COL15A1: with 3 x (2S,4R)-4-hydroxyproline, (2S,3S)-3-hydroxyproline, O5-glucosylgalactosyl-L-hydroxylysine
  3x4Hyp-3Hyp-COL15A1: with 3 x (2S,4R)-4-hydroxyproline, (2S,3S)-3-hydroxyproline
  3x4Hyp-GalHyl-COL15A1: with 3 x (2S,4R)-4-hydroxyproline, O5-galactosyl-L-hydroxylysine
  3x4Hyp-5Hyl-COL15A1: with 3 x (2S,4R)-4-hydroxyproline, (2S,5R)-5-hydroxylysine
  3x4Hyp-GlcGalHyl-COL15A1: with 3 x (2S,4R)-4-hydroxyproline, O5-glucosylgalactosyl-L-hydroxylysine
  GalHyl-COL15A1: with O5-galactosyl-L-hydroxylysine
  5Hyl-COL15A1: with (2S,5R)-5-hydroxylysine
  GlcGalHyl-COL15A1: with O5-glucosylgalactosyl-L-hydroxylysine
  3x4Hyp-COL15A1: with 3 x (2S,4R)-4-hydroxyproline
  Collagen type XVIII = complex of 3 Collagen alpha-1(XVIII) chains
  Collagen alpha-1(XVIII) chains = any of 3x4Hyp-3Hyp-GalHyl-COL18A1(24-1754), 3x4Hyp-3Hyp-5Hyl-COL18A1(24-1754), 3x4Hyp-3Hyp-GlcGalHyl-COL18A1(24-1754), 3x4Hyp-GalHyl-COL18A1(24-1754), 3x4Hyp-5Hyl-COL18A1(24-1754), 3x4Hyp-GlcGalHyl-COL18A1(24-1754), 3x4Hyp-COL18A1(24-1754), GalHyl-COL18A1(24-1754), 5Hyl-COL18A1(24-1754), COL18A1(24-1754), GlcGalHyl-COL18A1(24-1754), 3x4Hyp-3Hyp-COL18A1(24-1754)
  3x4Hyp-3Hyp-GalHyl-COL18A1(24-1754): with 3 x (2S,4R)-4-hydroxyproline, (2S,3S)-3-hydroxyproline, O5-galactosyl-L-hydroxylysine
  3x4Hyp-3Hyp-5Hyl-COL18A1(24-1754): with 3 x (2S,4R)-4-hydroxyproline, (2S,3S)-3-hydroxyproline, (2S,5R)-5-hydroxylysine
  3x4Hyp-3Hyp-GlcGalHyl-COL18A1(24-1754): with 3 x (2S,4R)-4-hydroxyproline, (2S,3S)-3-hydroxyproline, O5-glucosylgalactosyl-L-hydroxylysine
  3x4Hyp-GalHyl-COL18A1(24-1754): with 3 x (2S,4R)-4-hydroxyproline, O5-galactosyl-L-hydroxylysine
  3x4Hyp-5Hyl-COL18A1(24-1754): with 3 x (2S,4R)-4-hydroxyproline, (2S,5R)-5-hydroxylysine
  3x4Hyp-GlcGalHyl-COL18A1(24-1754): with 3 x (2S,4R)-4-hydroxyproline, O5-glucosylgalactosyl-L-hydroxylysine
  3x4Hyp-COL18A1(24-1754): with 3 x (2S,4R)-4-hydroxyproline
  GalHyl-COL18A1(24-1754): with O5-galactosyl-L-hydroxylysine
  5Hyl-COL18A1(24-1754): with (2S,5R)-5-hydroxylysine
  GlcGalHyl-COL18A1(24-1754): with O5-glucosylgalactosyl-L-hydroxylysine
  3x4Hyp-3Hyp-COL18A1(24-1754): with 3 x (2S,4R)-4-hydroxyproline, (2S,3S)-3-hydroxyproline
  Endostatin releasing proteases = any of MMP13, MMP3(100-477), MMP7(95-267), MMP9(107-707), MMP20, Cathepsin L1, CTSL2 (CTSV), CTSB(80-126), CTSS
  Cathepsin L1 = complex of CTSL(292-333), CTSL(114-288)
PMID: 21896479, 21196195, 9008168, 10049780, 10966814, 12690120, 15950618, 17251461

(4) Hemidesmosome formation
Type XVII collagen is a component of hemidesmosomes (HDs) (Has & Kern 2010). It associates with integrin alpha6beta4 (a6b4) (Hopkinson et al. 1999). The extracellular region of a6b4 extends from the cell membrane into the basement membrane to bind laminins, with a preference for laminin-332 (Hopkinson & Jones 2000, Sugawara et al. 2008), which is a component of anchoring fibrils. Laminins are complex glycoproteins, consisting of alpha, beta and gamma chains bound into a cross-shaped molecule. Laminin-332 is a complex of alpha-3, beta-2 and gamma-2 subunits. The cytoplasmic domain of integrin beta-4 interacts with other hemidesmosomal components, plectrin and BPAG1. The interaction of a6b4 and plectrin is likely to be the initial step in HD formation (de Pereda et al. 2009). The cytoplasmic domain of collagen type XVII (BP180) binds to integrin beta-4, plectin and BPAG1 (Hopkinson & Jones 2000, Koster et al. 2003). The transmembrane protein CD151 (tetraspanin-24) associates with a6b4 (Sterk et al. 2002) and is essential for the correct assembly of basement membranes in human kidney and skin, possibly having a role in integrin alpha-3 maturation and cell surface expression (Karamatic Crew et al. 2003).
Equation: CD151 [plasma membrane] + BPAG1e:Plectin [cytosol] + Collagen type VII fibril:Laminin-332 [extracellular region] + Collagen type XVII fibril:Integrin alpha6beta4 [plasma membrane] -> Type I hemidesmosome complex [extracellular region]
Where:
  BPAG1e:Plectin = complex of PLEC, DST-3
  Collagen type VII fibril:Laminin-332 = complex of Laminin-332, Collagen type VII fibril
  Laminin-332 = complex of LAMC2, LAMB3, LAMA3
  Collagen type XVII fibril:Integrin alpha6beta4 = complex of Integrin alpha6beta4, Collagen type XVII fibril
  Integrin alpha6beta4 = complex of ITGA6(24-1130), ITGB4
  Type I hemidesmosome complex = complex of CD151, BPAG1e:Plectin, Collagen type VII fibril:Laminin-332, Collagen type XVII fibril:Integrin alpha6beta4
PMID: 11884516, 19945617, 10637308, 19736524, 18474082, 15561712, 12482924, 9856810, 15265795

(5) Collagen XI cross-links with collagen II
Type XI collagen molecules are cross-linked by lysyl oxidase-mediated bonds (Wu & Eyre 1995) primarily in a head-to-tail manner (Eyre et al. 2006). Homopolymers of type XI collagen can form in vitro (Bruckner & van der Rest 1994, Blaschke et al. 2000). Type XI collagen molecules can cross-link with type II collagen forming heterofibrils (Eyre & Wu 2004, 2005).
Equation: Collagen type XI fibril + Collagen type II fibril -> Collagen type XI fibril:Collagen type II fibril
Takes place in: extracellular region
Where:
  Collagen type XI fibril:Collagen type II fibril = complex of Collagen type XI fibril, Collagen type II fibril
PMID: 17083085, 14602708, 7919525, 10744725, 7642541